# PADI6
Organism: Homo sapiens
Identifier: Q6TGC4
Protein name: Inactive protein-arginine deiminase type-6

Regulation collected from pathway and interaction resources:
1. TAL1 (T-cell acute lymphocytic leukemia protein 1) induces transcription of PADI6 [HTRI, HTRIdb, DoRothEA confidence D; PMID 20028976]

Intercellular roles and location: intracellular